Pathway figure: T cell dysregulation in inflammatory diseases in ICU
Paper: T cell dysregulation in inflammatory diseases in ICU. Marta Luperto, et al. Intensive Care Med Exp. 2022 Dec;10:43. PMC9590394, F1
Possible Homo sapiens genes, matched automatically to the figure's text: CD4, CASP9, CTLA4, LAG3, IL7R

Caption: T cells dysregulation in critical illnesses. T cell alterations include lymphopenia with polarization of Th cells towards Th2, increase of Th17 cells, increase of Tregs and reduction of innate T cells (MAIT cells and γδT cells). The main mechanisms responsible for these alterations are: lymphocyte apoptosis, autophagy deficiency, lymphocyte metabolic reprogramming and T cell anergy and exhaustion. Lymphocyte apoptosis: in the mitochondrial pathway, caspase-9 serves as an initiator caspase. The activation of the initiator caspase, caspase-9 (mitochondrial pathway) is responsible for increased apoptosis. Autophagy deficiency results in reduced lymphocyte apoptosis inhibition. Lymphocyte metabolic reprogramming: during sepsis or burns, the increase of arginase activity induces a decrease of arginine with a subsequent reduction of mitochondrial activity and glycolysis. Exhaustion and anergy: in critical inflammatory diseases, T cells express exhaustion markers on their surface and have reduced capacity to proliferate and activate. They produce less pro-inflammatory cytokines and more anti-inflammatory cytokines, such as IL-10. Finally, alterations of innate immune response contribute to T lymphocytes dysfunction. Monocytes and dendritic cells express less HLA-DR and have therefore, reduced capacities of antigen presentation, thus contributing to T cells anergy and exhaustion. NK cells produce less INFγ. The increase in MDSC is involved in the Treg increase, as well as in the Th2 cells polarization, in the inhibition of T cell proliferation and in the inhibition of NK cells cytokines production. ATP: adenosine triphosphate; Th2: T helper 2 cells; Th17: Th17 cells, Casp-9: caspase 9, OCR: oxygen consumption rate, DC: dendritic cells, HLA-DR: human leukocyte antigen-DR isotype, CTLA-4: cytotoxic T-lymphocyte-associated protein 4, TIM-3: T-cell immunoglobulin and mucin containing protein-3, LAG-3: lymphocyte-activation gene 3, PD-1: programmed death protein 1, INFγ: interferon γ, TNFα: tumor necrosis factor α, IL-6: interleukin 6, IL-10: interleukin 10, TGF-β: transforming growth factor β, Th2: Th2 cells, Th17: Th17 cells, MDSC: myeloid-derived suppressor cells
